2 a 2-acyl-sn-glycero-3-phosphocholine = sn-glycerol 3-phosphocholine + a 1,2-diacyl-sn-glycero-3-phosphocholine
Rhea reaction RHEA:42364

Participants:
- 2 x a 2-acyl-sn-glycero-3-phosphocholine [2-acyl-sn-glycero-3-phosphocholine]: CHEBI:57875; formula C9H19NO7PR, charge 0; SMILES [1*]C(=O)O[C@H](CO)COP(=O)([O-])OCC[N+](C)(C)C
- sn-glycerol 3-phosphocholine [choline alfoscerate]: CHEBI:16870; formula C8H20NO6P, charge 0; SMILES C[N+](C)(C)CCOP(=O)([O-])OC[C@H](O)CO
- a 1,2-diacyl-sn-glycero-3-phosphocholine [1,2-diacyl-sn-glycero-3-phosphocholine]: CHEBI:57643; formula C10H18NO8PR2, charge 0; SMILES [1*]C(=O)OC[C@H](COP(=O)([O-])OCC[N+](C)(C)C)OC([2*])=O
Reaction SMILES (left to right): [1*]C(=O)O[C@H](CO)COP(=O)([O-])OCC[N+](C)(C)C.[1*]C(=O)O[C@H](CO)COP(=O)([O-])OCC[N+](C)(C)C>>C[N+](C)(C)CCOP(=O)([O-])OC[C@H](O)CO.[1*]C(=O)OC[C@]([H])(COP(=O)([O-])OCC[N+](C)(C)C)OC([2*])=O
Status: approved, chemically balanced.
General form of 2 reaction(s):
- 2 2-hexadecanoyl-sn-glycero-3-phosphocholine = 1,2-dihexadecanoyl-sn-glycero-3-phosphocholine + sn-glycerol 3-phosphocholine (RHEA:40907)
- 2 2-(5Z,8Z,11Z,14Z)-eicosatetraenoyl-sn-glycero-3-phosphocholine = 1,2-di-(5Z,8Z,11Z,14Z-eicosatetraenoyl)-sn-glycero-3-phosphocholine + sn-glycerol 3-phosphocholine (RHEA:40959)

Enzymes curated in Swiss-Prot (3 proteins, 3 organisms):
- Rattus norvegicus (Rat): Aspg, 60 kDa lysophospholipase (O88202; physiological direction left-to-right; experimental; PMID:10320809)
- Homo sapiens (Human): ASPG, 60 kDa lysophospholipase (Q86U10; physiological direction left-to-right; by similarity)
- Mus musculus (Mouse): Aspg, 60 kDa lysophospholipase (A0JNU3; physiological direction left-to-right; by similarity)

Literature: PMID:10320809
